TOM1L2 (target of myb1-like 2 (chicken))
Signalling relations curated in SPIKE. Organism: Homo sapiens.

- Interacts with: TOLLIP (Y2H) [PMID 20936779]; LAPTM5 (Y2H) [PMID 15231748]